RHEA:46456: 5alpha-cholest-8,14-dien-3beta-ol + NADPH + H(+) = 5alpha-cholest-8-en-3beta-ol + NADP(+)

Left side:
- 5alpha-cholest-8,14-dien-3beta-ol [5α-cholesta-8,14-dien-3β-ol]: CHEBI:86131; formula C27H44O, charge 0; SMILES CC(C)CCC[C@@H](C)[C@H]1CC=C2C3=C(CC[C@@]21C)[C@@]1(C)CC[C@H](O)C[C@@H]1CC3
- NADPH [NADPH(4−)]: CHEBI:57783; formula C21H26N7O17P3, charge -4; SMILES NC(=O)C1=CN([C@@H]2O[C@H](COP(=O)([O-])OP(=O)([O-])OC[C@H]3O[C@@H](n4cnc5c(N)ncnc54)[C@H](OP(=O)([O-])[O-])[C@@H]3O)[C@@H](O)[C@H]2O)C=CC1
- H(+) [hydron]: CHEBI:15378; formula H, charge 1; SMILES [H+]
Right side:
- 5alpha-cholest-8-en-3beta-ol [5α-cholest-8-en-3β-ol]: CHEBI:16608; formula C27H46O, charge 0; SMILES CC(C)CCC[C@@H](C)[C@H]1CC[C@H]2C3=C(CC[C@]12C)[C@@]1(C)CC[C@H](O)C[C@@H]1CC3
- NADP(+) [NADP(3−)]: CHEBI:58349; formula C21H25N7O17P3, charge -3; SMILES NC(=O)c1ccc[n+]([C@@H]2O[C@H](COP(=O)([O-])OP(=O)([O-])OC[C@H]3O[C@@H](n4cnc5c(N)ncnc54)[C@H](OP(=O)([O-])[O-])[C@@H]3O)[C@@H](O)[C@H]2O)c1
Reaction SMILES (left to right): [H][C@@]12CC/C3=C(/CC[C@@]4(C)C3=CC[C@]4([H])[C@H](C)CCCC(C)C)[C@@]1(C)CC[C@H](O)C2.NC(=O)C1=CN([C@@H]2O[C@H](COP(=O)([O-])OP(=O)([O-])OC[C@H]3O[C@@H](N4C=NC5=C4N=CN=C5N)[C@H](OP(=O)([O-])[O-])[C@@H]3O)[C@@H](O)[C@H]2O)C=CC1.[H+]>>[H][C@@]12CCC3=C(CC[C@@]4(C)[C@@]3([H])CC[C@]4([H])[C@H](C)CCCC(C)C)[C@@]1(C)CC[C@H](O)C2.NC(=O)C1=CC=C[N+]([C@@H]2O[C@H](COP(=O)([O-])OP(=O)([O-])OC[C@H]3O[C@@H](N4C=NC5=C4N=CN=C5N)[C@H](OP(=O)([O-])[O-])[C@@H]3O)[C@@H](O)[C@H]2O)=C1
Status: approved, chemically balanced.

Enzymes curated in Swiss-Prot (8 proteins, 6 organisms):
- Bos taurus (Bovine): TM7SF2, Delta(14)-sterol reductase TM7SF2 (Q8WMV1; experimental; PMID:11784322, PMID:16784888)
- Homo sapiens (Human): TM7SF2, Delta(14)-sterol reductase TM7SF2 (O76062; experimental; PMID:16784888); LBR, Delta(14)-sterol reductase LBR (Q14739; experimental; PMID:12618959, PMID:16784888)
- Mus musculus (Mouse): Lbr, Delta(14)-sterol reductase LBR (Q3U9G9; experimental; PMID:18785926); Tm7sf2, Delta(14)-sterol reductase TM7SF2 (Q71KT5; experimental; PMID:18785926)
- Gallus gallus (Chicken): LBR, Delta(14)-sterol reductase LBR (P23913; by similarity)
- Pongo abelii (Sumatran orangutan) (Pongo pygmaeus abelii): LBR, Delta(14)-sterol reductase LBR (Q5R7H4; by similarity)
- Rattus norvegicus (Rat): Lbr, Delta(14)-sterol reductase LBR (O08984; by similarity)

Literature: PMID:11784322, PMID:6444198, PMID:16784888
